Iron regulatory cycle
Physiological and pathophysiological mechanisms of hepcidin regulation: clinical implications for iron disorders. Yang Xu, et al. Br J Haematol. ;193(5):882-893. PMC8164969, F1

The inner circle with black arrows illustrates how iron homeostasis is regulated by the hepcidin-ferroportin axis. Starting from the top, high plasma and/or tissue iron leads to the activation of the HFE/TFR2 system and the BMP/HJV/SMAD signaling pathway that upregulate hepcidin expression. Hepcidin degrades ferroportin which limits iron absorption and tissue iron release, thereby lowering plasma iron concentration (bottom). Starting from the bottom, iron deficiency activates TMPRSS6 and suppresses the HFE/TFR2 and BMP/HJV/SMAD signaling pathway, thereby lowering hepcidin expression, increasing ferroportin activity, and increasing iron absorption from the diet and mobilization from body stores to increase plasma iron. Anemia (bottom) stimulates erythropoiesis. Proliferating red blood cell precursors secrete ERFE that inhibits BMP/SMAD signaling to lower hepcidin and increase iron availability. The outer circle of this figure displays how genetic variants or diseases lead to iron deficiency or overload. In hereditary hemochromatosis (HH), genetic variants in HFE, TFR2, HJV, HAMP or FPN (gain of function) downregulate hepcidin and/or activate ferroportin, which eventually lead to iron overload. TMPRSS6 inactivation, inflammation or CKD upregulate hepcidin, leading to iron refractory iron deficiency anemia (IRIDA) or anemia of inflammation (AI). Ineffective erythropoiesis in iron-loading anemias such as β-thalassemia leads to excessive ERFE production, hepcidin downregulation and iron overload.

Text mining of the figure suggests these Homo sapiens genes: HFE, TFR2, HJV, HAMP, ERFE, TMPRSS6
Text mining of the figure suggests these Mus musculus genes: Hfe, Tfr2, Hjv, Hamp, Erfe, Tmprss6
